# Thrombocytopenia (THC)
KEGG disease H00978
Category: Hematologic disease

Thrombocytopenia is defined by a decrease in the number of platelets in circulating blood, resulting in the potential for increased bleeding and decreased ability for clotting. Inherited syndromes are relatively rare causes of thrombocytopenia, but some genes underlying these disorders have been elucidated. Some inherited syndromes predispose to the development of bone marrow failure or leukemia. For example, familial platelet disorder with associated myeloid malignancy (FPDMM) is characterized by qualitative and quantitative platelet defects, and propensity to develop acute myelogenous leukemia.

[Genes]
* (THC1) WAS (WASP actin nucleation promoting factor)
* (THC2) ANKRD26 (ankyrin repeat domain containing 26)
* (THC3) FYB1 (FYN binding protein 1)
* (THC4) CYCS (cytochrome c, somatic)
* (THC5) ETV6 (ETS variant transcription factor 6)
* (THC6) SRC (SRC proto-oncogene, non-receptor tyrosine kinase)
* (THC7) IKZF5 (IKAROS family zinc finger 5)
* (THC8) ACTB (actin beta)
* (THC9) THPO (thrombopoietin)
* (THC10) PTPRJ (protein tyrosine phosphatase receptor type J)
* (THC11) RAP1B (RAP1B, member of RAS oncogene family)
* (THC12) GNE (glucosamine (UDP-N-acetyl)-2-epimerase/N-acetylmannosamine kinase)
* (THC13) GALE (UDP-galactose-4-epimerase)
* (XLTT/XLTDA) GATA1 (GATA binding protein 1)
* (THAMY) MPIG6B (megakaryocyte and platelet inhibitory receptor G6b)
* (FPDMM) RUNX1 (RUNX family transcription factor 1)

[Pathways]
* Apoptosis (hsa04210)

[Networks]
* Apoptosis (nt06524)

[Drugs]
* Triamcinolone acetonide
* Lusutrombopag
* Avatrombopag maleate

[Subgroups]
* Familial platelet disorder with associated myeloid malignancy (FPDMM)
* Thrombocytopenia, anemia, and myelofibrosis (THAMY)
* X-linked thrombocytopenia with beta-thalassemia (XLTT)
* X-linked thrombocytopenia with or without dyserythropoietic anemia (XLTDA)

[Classification]
* Human diseases in ICD-11 classification > 03 Diseases of the blood or blood-forming organs > Coagulation defects, purpura or other haemorrhagic or related conditions > 3B64  Thrombocytopenia
* Pathway-based classification of diseases > Cellular process > nt06524  Apoptosis

[Cross-references]
* ICD-11: 3B64
* ICD-10: D69.4
* OMIM: 313900 188000 273900 612004 616216 616937 619130 620475 620478 620484 620654 620757 620776 314050 300367 617441 601399

[References]
* Liew E and Owen C. Familial myelodysplastic syndromes: a review of the literature. Haematologica 96:1536-42 (2011) doi:10.3324/haematol.2011.043422
* Villa A et al. X-linked thrombocytopenia and Wiskott-Aldrich syndrome are allelic diseases with mutations in the WASP gene. Nat Genet 9:414-7 (1995) PMID:7795648 [THC1]
* Pippucci T et al. Mutations in the 5' UTR of ANKRD26, the ankirin repeat domain 26 gene, cause an autosomal-dominant form of inherited thrombocytopenia, THC2. Am J Hum Genet 88:115-20 (2011) PMID:21211618 [THC2]
* Hamamy H et al. Recessive thrombocytopenia likely due to a homozygous pathogenic variant in the FYB gene: case report. BMC Med Genet 15:135 (2014) PMID:25516138 [THC3]
* Morison IM et al. A mutation of human cytochrome c enhances the intrinsic apoptotic pathway but causes only thrombocytopenia. Nat Genet 40:387-9 (2008) PMID:18345000 [THC4]
* Noetzli L et al. Germline mutations in ETV6 are associated with thrombocytopenia, red cell macrocytosis and predisposition to lymphoblastic leukemia. Nat Genet 47:535-538 (2015) PMID:25807284 [THC5]
* Turro E et al. A dominant gain-of-function mutation in universal tyrosine kinase SRC causes thrombocytopenia, myelofibrosis, bleeding, and bone pathologies. Sci Transl Med 8:328ra30 (2016) PMID:26936507 [THC6]
* Lentaigne C et al. Germline mutations in the transcription factor IKZF5 cause thrombocytopenia. Blood 134:2070-2081 (2019) PMID:31217188 [THC7]
* Latham SL et al. Variants in exons 5 and 6 of ACTB cause syndromic thrombocytopenia. Nat Commun 9:4250 (2018) PMID:30315159 [THC8]
* Noris P et al. A new form of inherited thrombocytopenia due to monoallelic loss of function mutation in the thrombopoietin gene. Br J Haematol 181:698-701 (2018) PMID:28466964 [THC9]
* Marconi C et al. Loss-of-function mutations in PTPRJ cause a new form of inherited thrombocytopenia. Blood 133:1346-1357 (2019) PMID:30591527 [THC10]
* Niemann JH et al. De novo missense variants in the RAP1B gene identified in two patients with syndromic thrombocytopenia. Clin Genet 98:374-378 (2020) PMID:32627184 [THC11]
* Izumi R et al. GNE myopathy associated with congenital thrombocytopenia: a report of two siblings. Neuromuscul Disord 24:1068-72 (2014) PMID:25257349 [THC12]
* Seo A et al. Inherited thrombocytopenia associated with mutation of UDP-galactose-4-epimerase (GALE). Hum Mol Genet 28:133-142 (2019) PMID:30247636 [THC13]
* Yu C et al. X-linked thrombocytopenia with thalassemia from a mutation in the amino finger of GATA-1 affecting DNA binding rather than FOG-1 interaction. Blood 100:2040-5 (2002) PMID:12200364 [XLTT]
* Nichols KE et al. Familial dyserythropoietic anaemia and thrombocytopenia due to an inherited mutation in GATA1. Nat Genet 24:266-70 (2000) PMID:10700180 [XLTDA]
* Mazharian A et al. Mice lacking the ITIM-containing receptor G6b-B exhibit macrothrombocytopenia and aberrant platelet function. Sci Signal 5:ra78 (2012) PMID:23112346 [THAMY]
* Song WJ et al. Haploinsufficiency of CBFA2 causes familial thrombocytopenia with propensity to develop acute myelogenous leukaemia. Nat Genet 23:166-75 (1999) PMID:10508512 [FPDMM]
